Reaction: ATP + Coenzyme A + Tyrosine <-> Diphosphate + AMP + Tyrosyl-CoA (SABIO-RK)

Bacillus brevis: acetate---CoA ligase (EC 6.2.1.1), tycC (O30409). Source: Aminoacyl-coenzyme A synthesis catalyzed by adenylation domains (PMID 17303131).
  - ATP + Coenzyme A + Tyrosine => Diphosphate + AMP + Tyrosyl-CoA
  - Coenzyme A + Tyrosine + ATP => Diphosphate + Tyrosyl-CoA + AMP; rate law Uncompetitive inhibition; recombinant; pH 7.5, 37 °C; concentration(Coenzyme A) 1e-05 to 0.04 M, Ki(Coenzyme A) 2e-05 M
  - ATP + Tyrosine + Coenzyme A => Diphosphate + Tyrosyl-CoA + AMP; rate law Uncompetitive inhibition; recombinant; pH 8, 37 °C; concentration(Coenzyme A) 1e-05 to 0.04 M, Ki(Coenzyme A) 2e-05 M